Pdcd11: innate immunity interactions
Curated in InnateDB. Organism: Mus musculus.

Complex of 291 interactors (physical association; G3bp1 rna, Mug1 rna, Sepsecs rna, Kif24 rna, Rtn3 rna, Tmem210 rna, Bpifb5 rna, Bcas1 rna, Mamld1 rna, 4933411K16Rik rna, Mfge8 rna, Tead3 rna, Cope rna, P4htm rna, Dnttip1 rna, Rab11fip2 rna, Dnajc10 rna, Src rna, Fbxo28 rna, Fstl4 rna, Mrpl15 rna, Zc3h10 rna, Mob3b rna, Mt4 rna, Bdkrb1 rna, Hmox1 rna, 6030452D12Rik rna, Ubr3 rna, Ikbke rna, Ctnna1 rna, Dcaf7 rna, Kndc1 rna, Camk1g rna, Dcaf5 rna, Hira rna, Ranbp2 rna, Kpnb1 rna, Mink1 rna, BC025446 rna, 1700019G17Rik rna, Ddx17 rna, Taar9 rna, Pgf rna, Mapk8ip2 rna, Rps2 rna, Slc25a4 rna, Chid1 rna, Slc25a1 rna, Pycrl rna, Tmprss3 rna, Gm6460 rna, Draxin rna, Tnxb rna, Fus rna, Rangap1 rna, Stk17b rna, Gtpbp6 rna, Fgfr4 rna, Miox rna, 2310061C15Rik rna, Tnrc6c rna, Nlrc5 rna, Epn1 rna, Dlst rna, Neu1 rna, Asb13 rna, Rere rna, Luc7l2 rna, Srsf1 rna, Ccnc rna, Ebf4 rna, Chd4 rna, Mknk2 rna, Hadh rna, Scarf2 rna, 2310036O22Rik rna, Acsf2 rna, Cxcr4 rna, Ddi2 rna, Mtch2 rna, Zfp692 rna, Ifngr2 rna, March6 rna, Rundc3a rna, Snhg3 rna, Kpna2 rna, Sox15 rna, BC005537 rna, Hdac10 rna, Pcsk7 rna, Npm3 rna, Pfkl rna, Gabarap rna, Serpina10 rna, Ddx51 rna, Sdk2 rna, Csnk1g2 rna, Pi4ka rna, Rnf115 rna, Sumo3 rna, Gnpat rna, Masp2 rna, Tbrg4 rna, Vamp2 rna, Sdf2l1 rna, Alg9 rna, Cth rna, Parvg rna, Tssk5 rna, Sh3rf1 rna, Zranb2 rna, Sec24c rna, Recql5 rna, Psmd6 rna, Parl rna, Rsl24d1 rna, Rnf5 rna, Mdn1 rna, Rab4b rna, Rexo1 rna, Thumpd3 rna, Atp13a2 rna, Pou2af1 rna, Timm23 rna, Chd3 rna, Tmbim6 rna, Ifrd2 rna, Srsf5 rna, Gnas rna, Smg5 rna, Hnrnpab rna, Mal rna, Pex19 rna, Srpr rna, Rnf4 rna, Olfr1163 rna, Traf2 rna, Bap1 rna, Aspa rna, Shisa5 rna, Acaca rna, Ddx50 rna, Olfr684 rna, Rbx1 rna, Coq6 rna, Dtnb rna, Eif4g1 rna, Morc2a rna, Opn5 rna, Anapc2 rna, Lrrc33 rna, Rabggtb rna, Pdia6 rna, Tcf3 rna, Glt8d1 rna, Wdr61 rna, Inhbb rna, Adnp2 rna, Ilf3 rna, Ubp1 rna, Ranbp3 rna, R3hdm1 rna, Mcm7 rna, Xrn2 rna, Hiat1 rna, Mcm4 rna, Pa2g4 rna, P2rx4 rna, Dand5 rna, Slc29a1 rna, Elovl1 rna, Ccna2 rna, Rbm38 rna, Dtymk rna, Appbp2 rna, ORF61 rna, Mef2d rna, Mkrn1 rna, Tkt rna, Ddx49 rna, Dgkz rna, Amy1 rna, Nat10 rna, Ankzf1 rna, Cabin1 rna, Ptp4a2 rna, Lactb2 rna, Pml rna, Imp3 rna, Polr2d rna, Bst2 rna, Emd rna, 2010204K13Rik rna, D4Wsu53e rna, Lrrc71 rna, Rcl1 rna, Arhgap23 rna, Ahcy rna, Bhlhe40 rna, Cyb5r1 rna, Bag3 rna, Ivns1abp rna, Lphn1 rna, Ak2 rna, Spcs3 rna, Tug1 rna, Nedd8 rna, B4galt1 rna, Pitpnm2 rna, 2410001C21Rik rna, Actc1 rna, Rasal1 rna, Rnf123 rna, TDPOZ1 rna, 1300001I01Rik rna, Xrcc6bp1 rna, Rer1 rna, Cyb5b rna, Pcnp rna, Stmn1 rna, Nup62 rna, Gna11 rna, Ncapd2 rna, Dpp7 rna, Vipas39 rna, Arfgap1 rna, Cd72 rna, Mll2 rna, Klhdc2 rna, Mll3 rna, Rmnd1 rna, 2810008D09Rik rna, Wdr77 rna, Slc35c2 rna, Tlk2 rna, Pdcd6 rna, Irf3 rna, Rgl2 rna, Rrnad1 rna, Clk1 rna, BC005624 rna, Zcchc17 rna, Fermt3 rna, Dync1li1 rna, Ing4 rna, Ace rna, Mettl22 rna, Tef rna, Dnaja3 rna, Pafah1b3 rna, Pdcd11 rna, Atp2a1 rna, Sall1 rna, Ctsa rna, Atg4d rna, Rbm6 rna, Slc25a12 rna, Psmb7 rna, Dctn2 rna, Ino80 rna, Chtop rna, Fbxl3 rna, Bmi1 rna, Csnk1d rna, Arl1 rna, Clcn4-2 rna, Tuba3a rna, Oxct1 rna, Trim25 rna, Tbc1d23 rna, Pnp rna, Mbtd1 rna, Trim11 rna, Akt3 rna, Kif1c rna, Prpsap1 rna, Smap2 rna, Larp1 rna, Olfr456 rna, Supt4h1 rna, Spata2 rna, Uhrf1bp1l rna, Sae1 rna). rna immunoprecipitation, B cell, spleen, PMID 23553835
Eed interacts with Pdcd11 (physical association). coimmunoprecipitation, stem cell, embryo, PMID 24457600; affinity chromatography technology, PMID 24457600